# Encyprate (USAN/INN)
KEGG drug D03993

[Properties]
  Formula: C13H17NO2
  Exact mass: 219.1259
  Mol weight: 219.28

[Efficacy]
  Antidepressant

[Cross-references]
  CAS: 2521-01-9
  PubChem: 47205974
  LigandBox: D03993
  NIKKAJI: J7.598A
